A drug

Properties:
- Formula: C172H265N43O51
- Exact mass: 3748.9465
- Mol weight: 3751.20
- Type: Peptide Modified peptide
- Sequence: His Ala Glu Gly Thr Phe Thr Ser Asp Val Ser Ser Tyr Leu Glu Gly Gln Ala Ala Lys Glu Phe Ile Ala Trp Leu Val Arg Gly Arg Gly (-Glu combined: 20)

Efficacy:
- Antidiabetic, Glucagon-like peptide 1 (GLP-1) receptor agonist

Diseases:
- Type 2 diabetes mellitus

Targets:
- GLP1R

Pathways of the targets:
- Neuroactive ligand-receptor interaction (hsa04080)
- Insulin secretion (hsa04911)

Class:
- Antidiabetic agent
- DG02044  Hypoglycemic agent
- DG01493  GLP-1 receptor agonist

The drug described above: Liraglutide (USAN/INN)
KEGG drug D06404
Also called: Liraglutide (genetical recombination) (JAN); Victoza (TN)

Classification:
- Anatomical Therapeutic Chemical (ATC) classification > A ALIMENTARY TRACT AND METABOLISM > A10 DRUGS USED IN DIABETES > A10B BLOOD GLUCOSE LOWERING DRUGS, EXCL. INSULINS > A10BJ Glucagon-like peptide-1 (GLP-1) analogues > A10BJ02 Liraglutide
- USP drug classification > Anti-Obesity Agents > Liraglutide
- USP drug classification > Blood Glucose Regulators > Antidiabetic Agents > GLP-1 Receptor Agonist > Liraglutide
- USP drug classification > Kidney Agents > GLP-1 Receptor Agonist > Liraglutide
- Therapeutic category of drugs in Japan > 2  Agents affecting individual organs > 24  Hormones > 249  Miscellaneous > 2499  Others
- Drug groups > Antidiabetic agent > DG02044  Hypoglycemic agent > DG01493  GLP-1 receptor agonist
- Target-based classification of drugs > G Protein-coupled receptors > Secretin receptor family > Glucagon > GLP1R
- New drug approvals in the USA [br08319.html] > New molecular entities and new therapeutic biological products
- New drug approvals in Europe [br08329.html] > European public assessment reports (EPAR) authorised medicine
- New drug approvals in Japan [br08318.html] > Drugs with new active ingredients
- New drug approvals in the USA, Europe and Japan [br08328.html] > Approval dates by FDA, EMA and PMDA

Comment:
- Human glucagon-like peptide 1 (GLP-1) analog
- Adjunctive thrapy to improve glycemic control, with diet and exercise in patients with type II diabetes
- Therapeutic category: 2499
- ATC code: A10BJ02
- Product: D06404<JP/US>
- Product (mixture): D11567<JP/US>

Cross-references:
- CAS: 204656-20-2
- PubChem: 47208061
- ChEBI: 71193
- J-GLOBAL: J2.404.888H
